(E)-4-coumarate + ATP + H(+) = (E)-4-coumaroyl-AMP + diphosphate
Rhea reaction RHEA:72419

Left side:
- (E)-4-coumarate [trans-4-coumarate]: CHEBI:12876; formula C9H7O3, charge -1; SMILES O=C([O-])/C=C/c1ccc(O)cc1
- ATP [ATP(4−)]: CHEBI:30616; formula C10H12N5O13P3, charge -4; SMILES Nc1ncnc2c1ncn2[C@@H]1O[C@H](COP(=O)([O-])OP(=O)([O-])OP(=O)([O-])[O-])[C@@H](O)[C@H]1O
- H(+) [hydron]: CHEBI:15378; formula H, charge 1; SMILES [H+]
Right side:
- (E)-4-coumaroyl-AMP [trans-4-coumaroyl-AMP(1−)]: CHEBI:192348; formula C19H19N5O9P, charge -1; SMILES Nc1ncnc2c1ncn2[C@@H]1O[C@H](COP(=O)([O-])OC(=O)/C=C/c2ccc(O)cc2)[C@@H](O)[C@H]1O
- diphosphate [diphosphate(3−)]: CHEBI:33019; formula HO7P2, charge -3; SMILES O=P([O-])([O-])OP(=O)([O-])O
Reaction SMILES (left to right): O=C([O-])/C=C/C1=CC=C(O)C=C1.NC1=NC=NC2=C1N=CN2[C@@H]1O[C@H](COP(=O)([O-])OP(=O)([O-])OP(=O)([O-])[O-])[C@@H](O)[C@H]1O.[H+]>>NC1=NC=NC2=C1N=CN2[C@@H]1O[C@H](COP(=O)([O-])OC(=O)/C=C/C2=CC=C(O)C=C2)[C@@H](O)[C@H]1O.O=P([O-])([O-])OP(=O)([O-])O
Status: approved, chemically balanced.
Comment: RHEA:72419 part of RHEA:19641
Specific form of: a carboxylate + ATP + H(+) = an acyl-AMP + diphosphate (RHEA:56896)

Enzymes curated in Swiss-Prot (36 proteins, 9 organisms):
- Nicotiana tabacum (Common tobacco): 4CL1, 4-coumarate--CoA ligase 1 (O24145; physiological direction left-to-right; by similarity); 4CL2, 4-coumarate--CoA ligase 2 (O24146; physiological direction left-to-right; experimental; PMID:26412334)
- Arabidopsis thaliana (Mouse-ear cress): 4CLL3, 4-coumarate--CoA ligase-like 3 (Q3E6Y4; physiological direction left-to-right; by similarity); 4CL1, 4-coumarate--CoA ligase 1 (Q42524; physiological direction left-to-right; curator inference; PMID:10417722); 4CLL6, 4-coumarate--CoA ligase-like 6 (Q84P24; physiological direction left-to-right; curator inference; PMID:24838974); 4CLL2, 4-coumarate--CoA ligase-like 2 (Q84P25; physiological direction left-to-right; by similarity); 4CLL8, 4-coumarate--CoA ligase-like 8 (Q84P26; physiological direction left-to-right; by similarity); 4CLL1, 4-coumarate--CoA ligase-like 1 (Q9LQ12; physiological direction left-to-right; by similarity); 4CL4, 4-coumarate--CoA ligase 4 (Q9LU36; physiological direction left-to-right; curator inference; PMID:14769935); 4CL2, 4-coumarate--CoA ligase 2 (Q9S725; physiological direction left-to-right; curator inference; PMID:10417722); 4CL3, 4-coumarate--CoA ligase 3 (Q9S777; physiological direction left-to-right; curator inference; PMID:10417722)
- Dictyostelium discoideum (Social amoeba): 4cl1, Probable 4-coumarate--CoA ligase 1 (Q54P77; physiological direction left-to-right; by similarity); 4cl2, Probable 4-coumarate--CoA ligase 2 (Q54P78; physiological direction left-to-right; by similarity); 4cl3, Probable 4-coumarate--CoA ligase 3 (Q54P79; physiological direction left-to-right; by similarity)
- Glycine max (Soybean) (Glycine hispida): 4-coumarate--CoA ligase 1 (P31686; physiological direction left-to-right; by similarity); 4-coumarate--CoA ligase 2 (P31687; physiological direction left-to-right; by similarity)
- Oryza sativa subsp. japonica (Rice): 4CL1, 4-coumarate--CoA ligase 1 (P17814; physiological direction left-to-right; curator inference; PMID:21807887, PMID:23246835); 4CLL1, 4-coumarate--CoA ligase-like 1 (Q0DV32; physiological direction left-to-right; by similarity); 4CLL4, 4-coumarate--CoA ligase-like 4 (Q10S72; physiological direction left-to-right; by similarity); 4CLL2, 4-coumarate--CoA ligase-like 2 (Q336M7; physiological direction left-to-right; by similarity); 4CL2, 4-coumarate--CoA ligase 2 (Q42982; physiological direction left-to-right; curator inference; PMID:21807887, PMID:23246835); 4CL4, 4-coumarate--CoA ligase 4 (Q67W82; physiological direction left-to-right; curator inference; PMID:21807887, PMID:23246835); 4CLL7, 4-coumarate--CoA ligase-like 7 (Q69RG7; physiological direction left-to-right; by similarity); 4CL3, 4-coumarate--CoA ligase 3 (Q6ETN3; physiological direction left-to-right; curator inference; PMID:21807887, PMID:23246835); 4CLL3, 4-coumarate--CoA ligase-like 3 (Q6YYZ2; physiological direction left-to-right; by similarity); 4CL5, 4-coumarate--CoA ligase 5 (Q6ZAC1; physiological direction left-to-right; curator inference; PMID:21807887, PMID:23246835); 4CLL5, 4-coumarate--CoA ligase-like 5 (Q7F1X5; physiological direction left-to-right; by similarity); 4CLL9, 4-coumarate--CoA ligase-like 9 (Q7XXL2; physiological direction left-to-right; by similarity); 4CLL8, Putative 4-coumarate--CoA ligase-like 8 (Q8GVF9; physiological direction left-to-right; by similarity); 4CLL6, 4-coumarate--CoA ligase-like 6 (Q8RU95; physiological direction left-to-right; by similarity)
- Petroselinum crispum (Parsley) (Petroselinum hortense): 4CL1, 4-coumarate--CoA ligase 1 (P14912; physiological direction left-to-right; by similarity); 4CL2, 4-coumarate--CoA ligase 2 (P14913; physiological direction left-to-right; by similarity)
- Pinus taeda (Loblolly pine): 4CL, 4-coumarate--CoA ligase (P41636; physiological direction left-to-right; by similarity)
- Solanum tuberosum (Potato): 4CL1, 4-coumarate--CoA ligase 1 (P31684; physiological direction left-to-right; by similarity); 4CL2, 4-coumarate--CoA ligase 2 (P31685; physiological direction left-to-right; by similarity)
- Vanilla planifolia (Vanilla): 4CL, 4-coumarate--CoA ligase (O24540; physiological direction left-to-right; by similarity)

Literature: PMID:26412334
